One subsystem of OptFlux repository model iCAC490, a genome-scale metabolic model of Clostridium acetobutylicum ATCC 824: 14 reactions and 7 genes.

1. 1-Deoxy-D-xylulose-5-phosphate pyruvate-lyase (carboxylating), EC 2.2.1.7
   Pyruvate + 1.03 H+ + D-Glyceraldehyde 3-phosphate ⇌ CO2 + 1-Deoxy-D-xylulose 5-phosphate  (cytoplasm)
   Genes: CAC2077|CAP0106

2. 1-Deoxy-D-xylulose-5-phosphate isomeroreductase, EC 1.1.1.267
   NADPH + H+ + 1-Deoxy-D-xylulose 5-phosphate → NADP+ + 2-C-Methyl-D-erythritol 4-phosphate  (cytoplasm)
   Genes: CAC1795

3. CTP: 2-C-Methyl-D-erythritol 4-phosphate cytidylyltransferase, EC 2.7.7.60
   CTP + 0.38 H+ + 2-C-Methyl-D-erythritol 4-phosphate ⇌ Diphosphate + 4-(Cytidine 5'-diphospho)-2-C-methyl-D-erythritol  (cytoplasm)
   Genes: CAC3184

4. ATP:4-(Cytidine 5'-diphospho)-2-C-methyl-D-erythritol, EC 2.7.1.148
   ATP + 4-(Cytidine 5'-diphospho)-2-C-methyl-D-erythritol ⇌ ADP + 0.86 H+ + 2-Phospho-4-(cytidine 5'-diphospho)-2-C-methyl-D-erythritol  (cytoplasm)
   Genes: CAC2902

5. 2-Phospho-4-(cytidine 5'-diphospho)-2-C-methyl-D-erythritol, EC 4.6.1.12
   0.02 H+ + 2-Phospho-4-(cytidine 5'-diphospho)-2-C-methyl-D-erythritol ⇌ CMP + 2-C-Methyl-D-erythritol 2,4-cyclodiphosphate  (cytoplasm)
   Genes: CAC0434

6. isopentenyl-diphosphate:NAD(P)+ oxidoreductase, EC 1.17.1.2
   NADPH + H+ + 1-Hydroxy-2-methyl-2-butenyl 4-diphosphate → H2O + NADP+ + Isopentenyl diphosphate  (cytoplasm)
   Genes: Unassigned

7. Isopentenyl-diphosphate delta3-delta2-isomerase, EC 5.3.3.2
   Isopentenyl diphosphate ⇌ Dimethylallyl diphosphate  (cytoplasm)
   Genes: Unassigned

8. Dimethylallyl-diphosphate:isopentenyl-diphosphate, EC 2.5.1.1, 2.5.1.10, 2.5.1.29
   Isopentenyl diphosphate + Dimethylallyl diphosphate → Diphosphate + 0.37 H+ + Geranyl diphosphate  (cytoplasm)
   Genes: CAC2080

9. Geranyl-diphosphate:isopentenyl-diphosphate geranyltrans-transferase, EC 2.5.1.1, 2.5.1.10, 2.5.1.29
   Isopentenyl diphosphate + Geranyl diphosphate → Diphosphate + 0.37 H+ + trans,trans-Farnesyl diphosphate  (cytoplasm)
   Genes: CAC2080

10. trans,trans-Farnesyl-diphosphate:isopentenyl-diphosphate, EC 2.5.1.29
   Isopentenyl diphosphate + trans,trans-Farnesyl diphosphate ⇌ Diphosphate + 0.37 H+ + Geranylgeranyl diphosphate  (cytoplasm)
   Genes: Unassigned

11. S-adenosyl-L-methionine:N,N-dimethylglycine N-methyltransferase
   Isopentenyl diphosphate + Geranylgeranyl diphosphate ⇌ Diphosphate + 0.37 H+ + all-trans-Pentaprenyl diphosphate  (cytoplasm)
   Genes: Unassigned

12. NaN, EC 2.5.1.33
   Isopentenyl diphosphate + all-trans-Pentaprenyl diphosphate ⇌ Diphosphate + 0.37 H+ + all-trans-Hexaprenyl diphosphate  (cytoplasm)
   Genes: Unassigned

13. NaN, EC 2.5.1.30
   Isopentenyl diphosphate + all-trans-Hexaprenyl diphosphate ⇌ Diphosphate + 0.37 H+ + all-trans-Heptaprenyl diphosphate  (cytoplasm)
   Genes: Unassigned

14. carbamoyl-phosphate:N2-acetyl-L-ornithine carbamoyltransferase
   Isopentenyl diphosphate + all-trans-Heptaprenyl diphosphate ⇌ Diphosphate + 0.37 H+ + all-trans-Octaprenyl diphosphate  (cytoplasm)
   Genes: Unassigned

Genes: Unassigned, CAC2080, CAC3184, CAC2902, CAC2077|CAP0106, CAC0434, CAC1795

Subsystem: Biosynthesis of steroids